Curated chemical-gene interactions, Comparative Toxicogenomics Database
Organism: Canis lupus familiaris

Interactions in context:
- the compound results in decreased activity of and results in decreased phosphorylation of RPS6KB1 protein (PMID 16825603)

Compound: Troglitazone (MeSH D000077288)
